Organism: Homo sapiens

Complexes listed under this subunit:
1. [this subunit] x2 [PDB; PDB:2qkq, PDB:3zew, PDB:2yn8, PDB:6fnj]

Subunit: EPHB4